uridine(34) in tRNA + ATP = 2-(AMP)uridine(34) in tRNA + diphosphate
Rhea reaction RHEA:75395

Left side:
- uridine(34) in tRNA: GENERIC:11727; reactive part UMP residue (CHEBI:65315, position 34)
- ATP [ATP(4−)]: CHEBI:30616; formula C10H12N5O13P3, charge -4; SMILES Nc1ncnc2c1ncn2[C@@H]1O[C@H](COP(=O)([O-])OP(=O)([O-])OP(=O)([O-])[O-])[C@@H](O)[C@H]1O
Right side:
- 2-(AMP)uridine(34) in tRNA: GENERIC:21283; reactive part 2-(AMP)uridine residue (CHEBI:746994)
- diphosphate [diphosphate(3−)]: CHEBI:33019; formula HO7P2, charge -3; SMILES O=P([O-])([O-])OP(=O)([O-])O
Status: approved, chemically balanced.
Comment: RHEA:75395 part of RHEA:47032

Literature: PMID:16871210
